A KEGG ortholog group

Functional classification
* KEGG Orthology (KO) > Not Included in Pathway or Brite > Unclassified: genetic information processing > Viral proteins

The ortholog described above: Mycobacterium phage DNA polymerase exonuclease subunit
KEGG ortholog K27730
